SLC7A2 (Homo sapiens): relations recorded in Recon X
These relations were computed from reaction records, so a cited paper may support only one of the underlying steps.

SLC7A2 catalyses a step that follows the step catalysed by ABCA1 [PMID 200, 1348489, 1376926, 7534987, 8954799, 10391915 and 13 more]; ACE2 [PMID 1348489, 7534987, 8954799, 10747860, 10891391, 10930503 and 10 more]; ATP1A1 [PMID 1348489, 1376926, 7534987, 8833915, 8954799, 9159180 and 12 more]; ATP1A2 [PMID 1348489, 1376926, 7534987, 8833915, 8954799, 9159180 and 12 more]; ATP1A3 [PMID 1348489, 1376926, 7534987, 8833915, 8954799, 9159180 and 12 more]; ATP1A4 [PMID 1348489, 1376926, 7534987, 8833915, 8954799, 9159180 and 12 more]; ATP1B1 [PMID 1348489, 1376926, 7534987, 8833915, 8954799, 9159180 and 12 more]; ATP1B2 [PMID 1348489, 1376926, 7534987, 8833915, 8954799, 9159180 and 12 more]; ATP1B3 [PMID 1348489, 1376926, 7534987, 8833915, 8954799, 9159180 and 12 more]; ATP1B4 [PMID 1348489, 1376926, 7534987, 8833915, 8954799, 9159180 and 12 more]; BTD [PMID 1348489, 7509806, 7534987, 8001986, 8954799, 11342143 and 6 more]; CPA1 [PMID 1309362, 1348489, 1376926, 1800960, 7534987, 8954799 and 9 more]; CPA2 [PMID 1309362, 1348489, 1376926, 1800960, 7534987, 8954799 and 9 more]; CPA6 [PMID 1309362, 1348489, 1376926, 1800960, 7534987, 8954799 and 9 more]; SLC12A1 [PMID 1348489, 1376926, 7534987, 7629105, 8640224, 8954799 and 14 more]; SLC13A1 [PMID 1348489, 1376926, 7534987, 8954799, 10391915, 10747860 and 11 more]; SLC13A2 [PMID 1348489, 1376926, 7534987, 8946005, 8954799, 8967342 and 13 more]; SLC13A3 [PMID 1348489, 1376926, 7534987, 8954799, 10099705, 10391915 and 11 more]; SLC13A4 [PMID 1348489, 1376926, 7534987, 8954799, 10391915, 10535998 and 11 more]; SLC13A5 [PMID 1348489, 1376926, 7534987, 8946005, 8954799, 8967342 and 13 more]; SLC16A10 [PMID 1348489, 7534987, 8954799, 10747860, 10891391, 10930503 and 10 more]; SLC17A1 [PMID 1348489, 1376926, 7534987, 8815811, 8954799, 10391915 and 13 more]; SLC17A2 [PMID 1348489, 1376926, 7534987, 8815811, 8954799, 10391915 and 13 more]; SLC17A3 [PMID 1348489, 1376926, 7534987, 8815811, 8954799, 10391915 and 13 more]; SLC17A4 [PMID 1348489, 1376926, 7534987, 8815811, 8954799, 10391915 and 13 more].
SLC7A2 catalyses a step that follows the step catalysed by SLC1A4 [PMID 1348489, 7534987, 8954799, 10747860, 10891391, 10930503 and 8 more]; SLC1A5 [PMID 1348489, 7534987, 8954799, 10747860, 10891391, 10930503 and 8 more]; SLC20A1 [PMID 1348489, 1376926, 7534987, 8815811, 8954799, 10391915 and 13 more]; SLC23A1 [PMID 1348489, 1376926, 7534987, 8954799, 10391915, 10471399 and 14 more]; SLC24A2 [PMID 1348489, 1376926, 7534987, 8954799, 9478004, 10391915 and 15 more]; SLC24A3 [PMID 1348489, 1376926, 7534987, 8954799, 9478004, 10391915 and 15 more]; SLC27A2 [PMID 1348489, 1376926, 7534987, 8954799, 10391915, 10479480 and 12 more]; SLC27A3 [PMID 1348489, 1376926, 7534987, 8954799, 9878842, 10391915 and 12 more]; SLC27A4 [PMID 1348489, 1376926, 7534987, 8954799, 9878842, 10391915 and 12 more]; SLC27A5 [PMID 1348489, 1376926, 7534987, 8954799, 10391915, 10479480 and 12 more]; SLC34A2 [PMID 1348489, 1376926, 7534987, 8815811, 8954799, 10391915 and 13 more]; SLC34A3 [PMID 1348489, 1376926, 7534987, 8815811, 8954799, 10391915 and 13 more]; SLC36A1 [PMID 1348489, 7534987, 8954799, 10747860, 10891391, 10930503 and 9 more]; SLC38A3 [PMID 1348489, 1376926, 7534987, 8954799, 10391915, 10747860 and 12 more]; SLC38A5 [PMID 1348489, 1376926, 7534987, 8954799, 10391915, 10747860 and 12 more]; SLC3A1 [PMID 1348489, 1376926, 7534987, 8954799, 10391915, 10747860 and 13 more]; SLC3A2 [PMID 200, 1348489, 1376926, 7534987, 8954799, 10391915 and 18 more]; SLC43A1 [PMID 1348489, 1376926, 7534987, 8954799, 10391915, 10891391 and 10 more]; SLC43A2 [PMID 1348489, 1376926, 7534987, 8954799, 10391915, 10747860 and 13 more]; SLC4A10 [PMID 1348489, 1376926, 7534987, 8954799, 10391915, 10747860 and 10 more]; SLC4A7 [PMID 1348489, 1376926, 7534987, 8954799, 10391915, 10747860 and 12 more]; SLC4A8 [PMID 1348489, 1376926, 7534987, 8954799, 10391915, 10747860 and 10 more]; SLC5A1 [PMID 1348489, 1372904, 1376926, 2490366, 7534987, 7537337 and 23 more]; SLC5A10 [PMID 1348489, 1372904, 1376926, 1415574, 7534987, 7537337 and 18 more]; SLC5A11 [PMID 1348489, 1372904, 1376926, 7534987, 7537337, 7789985 and 16 more].
SLC7A2 catalyses a step that follows the step catalysed by SLC5A12 [PMID 1348489, 1372904, 1376926, 1415574, 7534987, 7537337 and 18 more]; SLC5A2 [PMID 1348489, 1372904, 1376926, 1415574, 7534987, 7537337 and 18 more]; SLC5A3 [PMID 1348489, 1372904, 1376926, 1415574, 2490366, 7534987 and 29 more]; SLC5A5 [PMID 1348489, 1372904, 1376926, 2490366, 7534987, 7537337 and 23 more]; SLC5A7 [PMID 1348489, 1376926, 7534987, 8954799, 10391915, 10747860 and 12 more]; SLC5A9 [PMID 1348489, 1372904, 1376926, 1415574, 7534987, 7537337 and 19 more]; SLC6A1 [PMID 1348489, 1376926, 7534987, 8954799, 10391915, 10747860 and 10 more]; SLC6A11 [PMID 1348489, 1376926, 7534987, 8954799, 10391915, 10747860 and 10 more]; SLC6A12 [PMID 1348489, 1376926, 7534987, 8954799, 10391915, 10747860 and 10 more]; SLC6A13 [PMID 1348489, 1376926, 7534987, 8954799, 10391915, 10747860 and 10 more]; SLC6A2 [PMID 1348489, 1376926, 7534987, 8954799, 10391915, 10747860 and 10 more]; SLC6A3 [PMID 1348489, 1376926, 7534987, 8954799, 10391915, 10747860 and 10 more]; SLC6A4 [PMID 1348489, 1376926, 7534987, 8954799, 10391915, 10747860 and 10 more]; SLC6A5 [PMID 1348489, 1376926, 7534987, 8954799, 10391915, 10747860 and 10 more]; SLC6A6 [PMID 1348489, 1376926, 7534987, 8954799, 10391915, 10747860 and 10 more]; SLC6A7 [PMID 1348489, 1376926, 7534987, 8954799, 10391915, 10747860 and 10 more]; SLC6A8 [PMID 1348489, 1376926, 7534987, 8954799, 10391915, 10747860 and 10 more]; SLC7A10 [PMID 1348489, 7534987, 8954799, 10734121, 10747860, 10863037 and 9 more]; SLC7A5 [PMID 1348489, 1376926, 7534987, 8954799, 10391915, 10747860 and 12 more]; SLC7A6 [PMID 1348489, 1376926, 7534987, 8954799, 10391915, 10747860 and 12 more]; SLC7A7 [PMID 1348489, 7534987, 8954799, 11342143, 11414754, 11546643 and 5 more]; SLC7A8 [PMID 200, 1348489, 1376926, 7534987, 8954799, 10391915 and 13 more]; SLC7A9 [PMID 1348489, 1376926, 7534987, 8954799, 10391915, 10747860 and 13 more]; SLC8A2 [PMID 1348489, 1376926, 2484986, 7534987, 8954799, 10391915 and 11 more]; SLC9A1 [PMID 1348489, 1376926, 2536298, 2581505, 7534987, 7631746 and 18 more].
SLC7A2 catalyses a step that follows the step catalysed by SLC9A2 [PMID 1348489, 1376926, 2536298, 2581505, 7534987, 7631746 and 18 more]; SLC9A3 [PMID 1348489, 1376926, 2536298, 2581505, 7534987, 7631746 and 18 more]; SLC9A4 [PMID 1348489, 1376926, 2536298, 2581505, 7534987, 7631746 and 18 more]; TPSAB1 [PMID 1348489, 1376926, 1800960, 7534987, 8954799, 10391915 and 8 more]; TPSB2 [PMID 1348489, 1376926, 1800960, 7534987, 8954799, 10391915 and 8 more]; TPSD1 [PMID 1348489, 1376926, 1800960, 7534987, 8954799, 10391915 and 8 more].
SLC7A2 catalyses a step that precedes the step catalysed by ABCA1 [PMID 200, 1348489, 1376926, 7534987, 8954799, 10391915 and 13 more]; ACE2 [PMID 1348489, 7534987, 8954799, 10747860, 10891391, 10930503 and 10 more]; ARG1 [PMID 1008818, 1348489, 7534987, 8954799, 11342143, 11414754 and 4 more]; ASL [PMID 1348489, 3463959, 7534987, 8954799, 11342143, 11414754 and 6 more]; ATP1A1 [PMID 1348489, 1376926, 7534987, 8833915, 8954799, 9159180 and 12 more]; ATP1A2 [PMID 1348489, 1376926, 7534987, 8833915, 8954799, 9159180 and 12 more]; ATP1A3 [PMID 1348489, 1376926, 7534987, 8833915, 8954799, 9159180 and 12 more]; ATP1A4 [PMID 1348489, 1376926, 7534987, 8833915, 8954799, 9159180 and 12 more]; ATP1B1 [PMID 1348489, 1376926, 7534987, 8833915, 8954799, 9159180 and 12 more]; ATP1B2 [PMID 1348489, 1376926, 7534987, 8833915, 8954799, 9159180 and 12 more]; ATP1B3 [PMID 1348489, 1376926, 7534987, 8833915, 8954799, 9159180 and 12 more]; ATP1B4 [PMID 1348489, 1376926, 7534987, 8833915, 8954799, 9159180 and 12 more]; BCAT1 [PMID 1348489, 1376926, 6933702, 7534987, 8954799, 9165094 and 9 more]; CNDP1 [PMID 1348489, 4919261, 6993048, 7534987, 8954799, 10747860 and 11 more]; CNDP2 [PMID 964683, 1348489, 1376926, 4074331, 4919261, 6993048 and 15 more]; DPEP1 [PMID 964683, 1348489, 1376926, 4074331, 7534987, 8954799 and 9 more]; GATM [PMID 1348489, 7534987, 8547310, 8954799, 11342143, 11414754 and 4 more]; GGT1 [PMID 1348489, 7534987, 8954799, 10747860, 10891391, 10930503 and 8 more]; GOT1 [PMID 1348489, 7534987, 8954799, 10747860, 10891391, 10930503 and 7 more]; GPT [PMID 1348489, 7534987, 8954799, 10747860, 10891391, 10930503 and 8 more]; GPT2 [PMID 1348489, 7534987, 8954799, 10747860, 10891391, 10930503 and 8 more]; LAP3 [PMID 1348489, 1376926, 1908238, 1931152, 7534987, 8954799 and 9 more]; NOS3 [PMID 1348489, 7534987, 7545544, 7558036, 8954799, 11342143 and 5 more]; ODC1 [PMID 1348489, 2317811, 7534987, 8954799, 11591158, 11891586 and 2 more]; OGDH [PMID 1348489, 3298976, 4074362, 7534987, 8954799, 10747860 and 9 more].
SLC7A2 catalyses a step that precedes the step catalysed by OGDHL [PMID 1348489, 3298976, 4074362, 7534987, 8954799, 10747860 and 9 more]; PAH [PMID 1348489, 7534987, 8954799, 9450897, 10727395, 10747860 and 9 more]; PLPBP [PMID 1348489, 7534987, 8954799, 10747860, 10891391, 10930503 and 7 more]; SLC12A1 [PMID 1348489, 1376926, 7534987, 7629105, 8640224, 8954799 and 14 more]; SLC13A1 [PMID 1348489, 1376926, 7534987, 8954799, 10391915, 10747860 and 11 more]; SLC13A2 [PMID 1348489, 1376926, 7534987, 8946005, 8954799, 8967342 and 13 more]; SLC13A3 [PMID 1348489, 1376926, 7534987, 8954799, 10099705, 10391915 and 11 more]; SLC13A4 [PMID 1348489, 1376926, 7534987, 8954799, 10391915, 10535998 and 11 more]; SLC13A5 [PMID 1348489, 1376926, 7534987, 8946005, 8954799, 8967342 and 13 more]; SLC16A10 [PMID 1348489, 7534987, 8954799, 10747860, 10891391, 10930503 and 10 more]; SLC17A1 [PMID 1348489, 1376926, 7534987, 8815811, 8954799, 10391915 and 13 more]; SLC17A2 [PMID 1348489, 1376926, 7534987, 8815811, 8954799, 10391915 and 13 more]; SLC17A3 [PMID 1348489, 1376926, 7534987, 8815811, 8954799, 10391915 and 13 more]; SLC17A4 [PMID 1348489, 1376926, 7534987, 8815811, 8954799, 10391915 and 13 more]; SLC1A4 [PMID 1348489, 7534987, 8954799, 10747860, 10891391, 10930503 and 8 more]; SLC1A5 [PMID 1348489, 7534987, 8954799, 10747860, 10891391, 10930503 and 8 more]; SLC20A1 [PMID 1348489, 1376926, 7534987, 8815811, 8954799, 10391915 and 13 more]; SLC23A1 [PMID 1348489, 1376926, 7534987, 8954799, 10391915, 10471399 and 14 more]; SLC24A2 [PMID 1348489, 1376926, 7534987, 8954799, 9478004, 10391915 and 15 more]; SLC24A3 [PMID 1348489, 1376926, 7534987, 8954799, 9478004, 10391915 and 15 more]; SLC25A11 [PMID 1348489, 7534987, 8954799, 11591158, 11891586, 12049641 and 2 more]; SLC25A15 [PMID 1348489, 7534987, 8954799, 11342143, 11414754, 11591158 and 4 more]; SLC25A2 [PMID 1348489, 7534987, 8954799, 11342143, 11414754, 11591158 and 4 more]; SLC27A2 [PMID 1348489, 1376926, 7534987, 8954799, 10391915, 10479480 and 12 more]; SLC27A3 [PMID 1348489, 1376926, 7534987, 8954799, 9878842, 10391915 and 12 more].
SLC7A2 catalyses a step that precedes the step catalysed by SLC27A4 [PMID 1348489, 1376926, 7534987, 8954799, 9878842, 10391915 and 12 more]; SLC27A5 [PMID 1348489, 1376926, 7534987, 8954799, 10391915, 10479480 and 12 more]; SLC34A2 [PMID 1348489, 1376926, 7534987, 8815811, 8954799, 10391915 and 13 more]; SLC34A3 [PMID 1348489, 1376926, 7534987, 8815811, 8954799, 10391915 and 13 more]; SLC36A1 [PMID 1348489, 7534987, 8954799, 10747860, 10891391, 10930503 and 9 more]; SLC38A3 [PMID 1348489, 1376926, 7534987, 8954799, 10391915, 10747860 and 12 more]; SLC38A5 [PMID 1348489, 1376926, 7534987, 8954799, 10391915, 10747860 and 12 more]; SLC3A1 [PMID 1348489, 1376926, 7534987, 8954799, 10391915, 10747860 and 13 more]; SLC3A2 [PMID 200, 1348489, 1376926, 7534987, 8954799, 10391915 and 18 more]; SLC43A1 [PMID 1348489, 1376926, 7534987, 8954799, 10391915, 10891391 and 10 more]; SLC43A2 [PMID 1348489, 1376926, 7534987, 8954799, 10391915, 10747860 and 13 more]; SLC4A10 [PMID 1348489, 1376926, 7534987, 8954799, 10391915, 10747860 and 10 more]; SLC4A7 [PMID 1348489, 1376926, 7534987, 8954799, 10391915, 10747860 and 12 more]; SLC4A8 [PMID 1348489, 1376926, 7534987, 8954799, 10391915, 10747860 and 10 more]; SLC5A1 [PMID 1348489, 1372904, 1376926, 2490366, 7534987, 7537337 and 23 more]; SLC5A10 [PMID 1348489, 1372904, 1376926, 1415574, 7534987, 7537337 and 18 more]; SLC5A11 [PMID 1348489, 1372904, 1376926, 7534987, 7537337, 7789985 and 16 more]; SLC5A12 [PMID 1348489, 1372904, 1376926, 1415574, 7534987, 7537337 and 18 more]; SLC5A2 [PMID 1348489, 1372904, 1376926, 1415574, 7534987, 7537337 and 18 more]; SLC5A3 [PMID 1348489, 1372904, 1376926, 1415574, 2490366, 7534987 and 29 more]; SLC5A5 [PMID 1348489, 1372904, 1376926, 2490366, 7534987, 7537337 and 23 more]; SLC5A7 [PMID 1348489, 1376926, 7534987, 8954799, 10391915, 10747860 and 12 more]; SLC5A9 [PMID 1348489, 1372904, 1376926, 1415574, 7534987, 7537337 and 19 more]; SLC6A1 [PMID 1348489, 1376926, 7534987, 8954799, 10391915, 10747860 and 10 more]; SLC6A11 [PMID 1348489, 1376926, 7534987, 8954799, 10391915, 10747860 and 10 more].
SLC7A2 catalyses a step that precedes the step catalysed by SLC6A12 [PMID 1348489, 1376926, 7534987, 8954799, 10391915, 10747860 and 10 more]; SLC6A13 [PMID 1348489, 1376926, 7534987, 8954799, 10391915, 10747860 and 10 more]; SLC6A2 [PMID 1348489, 1376926, 7534987, 8954799, 10391915, 10747860 and 10 more]; SLC6A3 [PMID 1348489, 1376926, 7534987, 8954799, 10391915, 10747860 and 10 more]; SLC6A4 [PMID 1348489, 1376926, 7534987, 8954799, 10391915, 10747860 and 10 more]; SLC6A5 [PMID 1348489, 1376926, 7534987, 8954799, 10391915, 10747860 and 10 more]; SLC6A6 [PMID 1348489, 1376926, 7534987, 8010975, 8954799, 10391915 and 11 more]; SLC6A7 [PMID 1348489, 1376926, 7534987, 8954799, 10391915, 10747860 and 10 more]; SLC6A8 [PMID 1348489, 1376926, 7534987, 8954799, 10391915, 10747860 and 10 more]; SLC7A10 [PMID 1348489, 7534987, 8954799, 10734121, 10747860, 10863037 and 9 more]; SLC7A5 [PMID 1348489, 1376926, 7534987, 8954799, 10391915, 10747860 and 12 more]; SLC7A6 [PMID 1348489, 1376926, 7534987, 8954799, 10391915, 10747860 and 12 more]; SLC7A7 [PMID 1348489, 7534987, 8954799, 11342143, 11414754, 11546643 and 5 more]; SLC7A8 [PMID 200, 1348489, 1376926, 7534987, 8954799, 10391915 and 13 more]; SLC7A9 [PMID 1348489, 1376926, 7534987, 8954799, 10391915, 10747860 and 13 more]; SLC8A2 [PMID 1348489, 1376926, 2484986, 7534987, 8954799, 10391915 and 11 more]; SLC9A1 [PMID 1348489, 1376926, 2536298, 2581505, 7534987, 7631746 and 18 more]; SLC9A2 [PMID 1348489, 1376926, 2536298, 2581505, 7534987, 7631746 and 18 more]; SLC9A3 [PMID 1348489, 1376926, 2536298, 2581505, 7534987, 7631746 and 18 more]; SLC9A4 [PMID 1348489, 1376926, 2536298, 2581505, 7534987, 7631746 and 18 more]; SLC9A7 [PMID 1348489, 1376926, 7534987, 8954799, 10391915, 10747860 and 11 more]; SLC9A8 [PMID 1348489, 1376926, 7534987, 8954799, 10391915, 10747860 and 11 more]; SUOX [PMID 1348489, 7515853, 7534987, 8954799, 11125020, 11342143 and 5 more].
SLC7A2 controls transport of the chemical L-alanine [PMID 1348489, 7534987, 8954799, 10747860, 10891391, 10930503 and 7 more]; L-argininium(1+) [PMID 1348489, 7534987, 8954799, 9174363, 10485994, 11342143 and 7 more]; L-homoserine [PMID 1348489, 7534987, 8954799, 11591158, 11891586, 12049641 and 1 more]; L-leucine [PMID 1348489, 1376926, 7534987, 8954799, 10391915, 10891391 and 7 more]; L-lysinium(1+) [PMID 1348489, 7534987, 8954799, 9174363, 10485994, 11342143 and 7 more]; L-phenylalanine [PMID 1348489, 7534987, 8954799, 10747860, 10891391, 10930503 and 7 more]; Sodium [PMID 1348489, 1376926, 7534987, 8954799, 10391915, 10747860 and 9 more]; ornithine [PMID 1348489, 7534987, 8954799, 11591158, 11891586, 12049641 and 1 more].